Signaling functions of KBs and KD for anti-neuroinflammation and autophagic flux
Molecular Mechanisms of Neuroprotection by Ketone Bodies and Ketogenic Diet in Cerebral Ischemia and Neurodegenerative Diseases. Jiwon Jang, et al. Int J Mol Sci. 2024 Jan;25(1). PMC10779133, F4

Signaling functions of KBs and KD for anti-neuroinflammation and autophagic flux. (A) KBs exert anti-inflammatory responses by activating hydroxycarboxylic acid receptor 2 (HCAR2), which inhibits nuclear factor kappa B (NF-κB) and NOD-like receptor protein 3 (NLRP3) inflammasomes. KBs and KD inhibit the NLRP3 inflammasome through KATP channels, Drp1, AMPK/FOXO3, and STAT3 pathways, and NF-κB through COX-1/PGD2, IRAKM, PPARs, and Nrf2/HO-1 pathways. KBs and KD also suppress inflammation through Akt/RhoGTPase-mediated ramification via HDAC inhibition and M2 microglial polarization. (B) KBs and KD induce autophagy and lysosomal proteins through SIRT1/2, AMPK, ULK1, mTORC1, and FOXO1/3a pathways and maintain lysosomal integrity through LAMP2. These changes increase autophagic flux, resulting in increased neuroprotection. All arrows indicate activation and truncated cut lines indicate inhibition

Text mining of the figure suggests these Homo sapiens genes: HCAR2, FOXO3, STAT3, MT-CO1, RHO, PPARA, FOXO1, LAMP2, ULK1, TFEB, NLRP3
